MNXR115949: glycosylceramidase

Reaction: an N-acylsphingosine (MNXM1105909) + D-aldohexose (MNXM48379) = a glycosyl-N-acylsphingosine (MNXM740902) + H2O (WATER)
Not balanced or not checked.
EC numbers: 3.2.1.62 (glycosylceramidase)

The same reaction in each source database:
- MetaCyc GLYCOSYLCERAMIDASE-RXN: a glycosyl-N-acylsphingosine + H2O => an N-acylsphingosine + a D-aldohexose
